Pathway: glycolysis
Organism: Halorubrum lacusprofundi (strain ATCC 49239 / DSM 5036 / JCM 8891 / ACAM 34)

Class: Carbohydrate degradation

Sub-pathway: pyruvate from D-glyceraldehyde 3-phosphate
Step 2 of 5: Phosphoglycerate kinase, gene pgk (Hlac_2372), UniProt B9LSK0, EC 2.7.2.3
  (2R)-3-phosphoglycerate + ATP = (2R)-3-phospho-glyceroyl phosphate + ADP [RHEA:14801]
  Location: Cytoplasm
  Evidence for the pathway: by sequence model
Step 4 of 5: Enolase, gene eno (Hlac_1825), UniProt B9LPW6, EC 4.2.1.11
  (2R)-2-phosphoglycerate = phosphoenolpyruvate + H2O [RHEA:10164]
  Cofactors: Mg(2+)
  Location: Cytoplasm. Secreted. Cell surface
  Evidence for the pathway: by sequence model
